Relations of Homo sapiens DUSP12 in HumanCyc, through Pathway Commons
The pairs below are inferred automatically from reactions and complexes. Any citations are for those, not for the pair itself.

DUSP12 catalyses a step that precedes the step catalysed by GALNT1 [PMID 7592619, 8690719]; GALNT10; GALNT11; GALNT12; GALNT13; GALNT14; GALNT15; GALNT16; GALNT17; GALNT18; GALNT2; GALNT3; GALNT4; GALNT5; GALNT6; GALNT7; GALNT8; GALNT9; GALNTL6; OGT [PMID 2137449]; SELENOO [PMID 30270044]; TPST1 [PMID 9501187]; TPST2.